Curated chemical-gene interactions, Comparative Toxicogenomics Database
Organism: Cavia porcellus

Effects on cell and tissue processes:
- the compound results in decreased vasodilation, in Dura Mater, Blood Vessels (PMID 11487512)

Compound: PNU 142633F (MeSH C401885)
